Reaction: 2 H(+) (MNXM1) + 24,25-dihydrolanosterol (MNXM4307) + 3 O2 (MNXM735438) + 3 NADPH (MNXM738702) = formate (MNXM39) + 3 NADP(+) (MNXM5) + 4,4-dimethyl-8,14-cholestadien-3beta-ol (MNXM731211) + 4 H2O (WATER)
Mass and charge balanced.

The same reaction in each source database:
- ModelSEED: 3 NADPH + 3 O2 + 2 H+ + 24,25-Dihydrolanosterol = 4 H2O + 3 NADP + Formate + 4,4-dimethyl-5-alpha-cholesta-8,14-dien-3-beta-ol

Names: 24,25-dihydrolanosterol 14-demethylase; RXN-13707.c
EC numbers: 1.14.13.70 (Transferred entry: 1.14.14.154)
Source identifiers: ModelSEED rxn37747
MetaNetX MNXR182452
